Organism: Yersinia pseudotuberculosis serotype I (strain IP32953)

Sub-pathway: phosphatidylethanolamine from CDP-diacylglycerol
Step 2 of 2: Phosphatidylserine decarboxylase proenzyme, gene psd (YPTB0416), UniProt Q66FC4, EC 4.1.1.65
  a 1,2-diacyl-sn-glycero-3-phospho-L-serine + H(+) = a 1,2-diacyl-sn-glycero-3-phosphoethanolamine + CO2 [RHEA:20828]
  Cofactors: pyruvate
  Location: Cell membrane; Peripheral membrane protein
  Function: Catalyzes the formation of phosphatidylethanolamine (PtdEtn) from phosphatidylserine (PtdSer).
  Evidence for the pathway: by sequence model

Pathway: phosphatidylethanolamine biosynthesis (phospholipid metabolism) in Yersinia pseudotuberculosis serotype I (strain IP32953).
